org (ZFIN:ZDB-GENE-050208-584)
Organism: Danio rerio
Type: Gene Ontology causal activity model

Other statements:
- org (located in cell cortex) [PMID 18817964]
- org (located in cytoplasm) [PMID 18817964]